Htr1a (5-hydroxytryptamine receptor 1A)
Rattus norvegicus, PhosphoSitePlus regulatory sites

Protein type: GPCR, family 1; Membrane protein, integral; Membrane protein, multi-pass; Receptor, GPCR
UniProt: P19327

Modified sites with a known effect (1):
- T149 phosphorylation: IDYVNKRtPRRAAAL | domain 7tm_1 | function: receptor desensitization, induced; receptor inactivation, altered | PMID 11773315; 23510743
